RHEA:38003: homogentisate geranylgeranyltransferase

Enzyme classification: EC 2.5.1.116, homogentisate geranylgeranyltransferase
Equation: homogentisate + (2E,6E,10E)-geranylgeranyl diphosphate + H(+) = 6-geranylgeranyl-2-methylbenzene-1,4-diol + CO2 + diphosphate
Left side:
- homogentisate: CHEBI:16169; formula C8H7O4, charge -1; SMILES O=C([O-])Cc1cc(O)ccc1O
- (2E,6E,10E)-geranylgeranyl diphosphate [2-trans,6-trans,10-trans-geranylgeranyl diphosphate(3−)]: CHEBI:58756; formula C20H33O7P2, charge -3; SMILES CC(C)=CCC/C(C)=C/CC/C(C)=C/CC/C(C)=C/COP(=O)([O-])OP(=O)([O-])[O-]
- H(+) [hydron]: CHEBI:15378; formula H, charge 1; SMILES [H+]
Right side:
- 6-geranylgeranyl-2-methylbenzene-1,4-diol [2-methyl-6-geranylgeranyl-1,4-benzoquinol]: CHEBI:75411; formula C27H40O2, charge 0; SMILES CC(C)=CCC/C(C)=C/CC/C(C)=C/CC/C(C)=C/Cc1cc(O)cc(C)c1O
- CO2 [carbon dioxide]: CHEBI:16526; formula CO2, charge 0; SMILES O=C=O
- diphosphate [diphosphate(3−)]: CHEBI:33019; formula HO7P2, charge -3; SMILES O=P([O-])([O-])OP(=O)([O-])O
Reaction SMILES (left to right): O=C([O-])CC1=CC(O)=CC=C1O.CC(C)=CCC/C(C)=C/CC/C(C)=C/CC/C(C)=C/COP(=O)([O-])OP(=O)([O-])[O-].[H+]>>CC(C)=CCC/C(C)=C/CC/C(C)=C/CC/C(C)=C/CC1=C(O)C(C)=CC(O)=C1.O=C=O.O=P([O-])([O-])OP(=O)([O-])O
Status: approved, chemically balanced.
Gene Ontology function: GO:0010356 homogentisate geranylgeranyltransferase activity
Cross-references: MetaCyc RXN-14929; KEGG R10708

Enzymes curated in Swiss-Prot (3 proteins, 3 organisms):
- Hordeum vulgare (Barley): HGGT, Homogentisate geranylgeranyltransferase (Q7XB14; experimental; PMID:21223386)
- Oryza sativa subsp. japonica (Rice): HGGT, Homogentisate geranylgeranyltransferase, chloroplastic (Q0DAK7; by similarity)
- Triticum aestivum (Wheat): HGGT, Homogentisate geranylgeranyltransferase (Q7XB13; by similarity)

Literature: PMID:21223386, PMID:11706191
